Relations of Homo sapiens RAP1A in PhosphoSitePlus, through Pathway Commons

RAP1A has its phosphorylation controlled by PRKACA [PMID 9867809, 27760305].